Organism: Xenopus tropicalis

Ligands in cell-cell communication lists:
myoc: listed by ConnectomeDB2025; inferred from the human pair; PMID 19188438
wnt1: listed by ConnectomeDB2025; inferred from the human pair; PMID 28733458
wnt10b: listed by ConnectomeDB2025; inferred from the human pair; PMID 29979633
wnt11 (Protein Wnt-11): listed by ConnectomeDB2025; PMID 10862746
wnt2b: listed by ConnectomeDB2025; inferred from the human pair; PMID 25892522
wnt3: listed by ConnectomeDB2025; inferred from the human pair; PMID 18313787, 25892522, 28733458
wnt3a: listed by ConnectomeDB2025; inferred from the human pair; PMID 25605717, 28733458
wnt4: listed by ConnectomeDB2025; inferred from the human pair; PMID 25605717
wnt5a: listed by ConnectomeDB2025; PMID 10990458, 25605717
wnt5b: listed by ConnectomeDB2025; inferred from the human pair; PMID 25605717
wnt6: listed by ConnectomeDB2025; inferred from the human pair; PMID 27122540
wnt7a: listed by ConnectomeDB2025; inferred from the human pair; PMID 28733458, 36420144
wnt7b: listed by ConnectomeDB2025; inferred from the human pair; PMID 29898920

Receptor: fzd7
Protein name: Frizzled-7